# p24 family protein gamma-2
KEGG ortholog K14825
Symbol: TMED5, ERP2, ERP4

[Functional classification]
  KEGG Orthology (KO) > Brite Hierarchies > Protein families: genetic information processing > Ribosome biogenesis
  KEGG Orthology (KO) > Brite Hierarchies > Protein families: genetic information processing > Membrane trafficking
  Ribosome biogenesis > Eukaryotic type > Pre-60S particles > Other pre-60S particles
  Membrane trafficking > Endoplasmic reticulum (ER) - Golgi transport > Forward pathways > p24 family proteins

[Genes in model organisms]
  Homo sapiens (human): TMED5
  Mus musculus (house mouse): Tmed5
  Drosophila melanogaster (fruit fly): CG31787, opm
  Caenorhabditis elegans (nematode): tmed-1
  Saccharomyces cerevisiae (budding yeast): ERP2, ERP4
  Rattus norvegicus (rat): Tmed5
  Danio rerio (zebrafish): tmed5

[Cross-references]
  TC: 9.B.188

[References]
  Marzioch M et al. Erp1p and Erp2p, partners for Emp24p and Erv25p in a yeast p24 complex. Mol Biol Cell 10:1923-38 (1999) doi:10.1091/mbc.10.6.1923
  Koegler E et al. p28, a novel ERGIC/cis Golgi protein, required for Golgi ribbon formation. Traffic 11:70-89 (2010) doi:10.1111/j.1600-0854.2009.01009.x
